# BSJ-03-204
Type: synthetic organic

Targets:
- cyclin dependent kinase 4 [CDK4] (inhibitor, inhibition; pIC50 7.6; human; PMID 30802347)
- cyclin dependent kinase 6 [CDK6] (inhibitor, inhibition; pIC50 8.0; human; PMID 30802347)